Possible Homo sapiens genes, matched automatically to the figure's text: TH, COQ2, COQ6, COQ5, COQ7, COQ3

Caption: Proposed biosynthetic pathway of RQ (compound 1). Known Coq (from yeast) and Ubi (from E. coli) gene products required for the biosynthesis of Q (compound 2) are labeled. The pathways for yeast and E. coli both utilize p-hydroxybenzoic acid (compound 6) as an early precursor and merge again at the common intermediate (compound 8). For R. rubrum, we have shown that Q is a precursor to RQ. The number of isoprene units (n) varies by species (S. cerevisiae [yeast], n = 6; E. coli, n = 8; C. elegans and E. gracilis, n = 9; helminth parasites, n = 9 or 10; R. rubrum, n = 10; humans, n = 10). RQ is not found in yeast, E. coli, or humans.
Paper: Identification of a New Gene Required for the Biosynthesis of Rhodoquinone in Rhodospirillum rubrum. Zachary T. Lonjers, et al. J Bacteriol. 2012 Mar;194(5):965-971. PMC3294814, F1
Pathway figure: Proposed biosynthetic pathway of RQ (compound 1)
